Remifentanil Action Pathway
Source: PathBank, through Pathway Commons. Organism: Homo sapiens.
Pathway Commons derived these pairs by rule from the database's reactions. Any PMIDs belong to those reactions, and may not test the pair.

Binary relations derived from the pathway's reactions:
- Each of ABCC8, KCND2, KCNE2, KCNH2, KCNIP2 catalyses a step that precedes the step catalysed by ATP1A1, ATP1A2, ATP1A3, ATP1A4, ATP1B1, ATP1B2, ATP1B3, FXYD2 [PMID 2430951, 2477373, 2559024, 2838329, 8798450, 8918259 and 64 more].
- ALG10B catalyses a step that precedes the step catalysed by ATP1A1, ATP1A2, ATP1A3, ATP1A4, ATP1B1, ATP1B2, ATP1B3, FXYD2.
- Each of ATP1A1, ATP1A2, ATP1A3, ATP1A4, ATP1B1, ATP1B2, ATP1B3, FXYD2 catalyses a step that precedes the step catalysed by CHRNA4, CHRNB2, SCN10A, SCN1B, SCN5A [PMID 1309946, 1325650, 2430951, 2477373, 2559024, 2838329 and 51 more]; SNTA1, SNTB1, SNTB2.
- Each of CHRNA4, CHRNB2 catalyses a step that precedes the step catalysed by ATP1A1, ATP1A2, ATP1A3, ATP1A4, ATP1B1, ATP1B2, ATP1B3, FXYD2 [PMID 1309946, 1325650, 2430951, 2477373, 2559024, 2838329 and 51 more].
- Each of ABCC8, KCND2, KCNE2, KCNH2, KCNIP2 controls transport of the chemical potassium(1+) [PMID 9023774, 9230439, 9452476, 9831708, 10025409, 10219239 and 51 more].
- ALG10B controls transport of the chemical potassium(1+).
- Each of CACNA1A, CACNB1, GRIN1, GRIN2A, ORAI1 controls transport of the chemical calcium(2+) [PMID 1309948, 2457808, 2844759, 5961668, 6218823, 8107964 and 49 more].
- Each of CACNA1C, CACNA2D2 controls transport of the chemical calcium(2+) [PMID 1309948, 2457808, 2844759, 5961668, 6218823, 7641683 and 63 more].
- Each of CACNA1G, CACNA1H, GRIN3A, KCNQ2, KCNQ3, KCNQ4, KCNQ5 controls transport of the chemical calcium(2+).
- Each of CHRNA4, CHRNB2 controls transport of the chemical sodium(1+) [PMID 1309946, 1325650, 7720699, 8626462, 8987816, 9037075 and 38 more]; potassium(1+); calcium(2+) [PMID 1309948, 2457808, 2844759, 5961668, 6218823, 8107964 and 49 more].
- Each of SCN10A, SCN1B, SCN5A controls transport of the chemical sodium(1+) [PMID 1309946, 1325650, 7720699, 8626462, 8987816, 9037075 and 38 more].
- Each of SNTA1, SNTB1, SNTB2 controls transport of the chemical sodium(1+).
- Found in complexes with one another: ATP1A1, ATP1A2, ATP1A3, ATP1A4, ATP1B1, ATP1B2, ATP1B3, FXYD2 [PMID 14681455, 18075585, 19542013, 21228272, 25772291, 35803952 and 1 more].
- Found in complexes with one another: CACNA1A, CACNA2D2, CACNB1.
- Found in complexes with one another: GRIN1, GRIN2A, GRIN3A [PMID 14681455, 18184566, 19793963, 22246434, 24386575, 25556790 and 1 more].
- Found in complexes with one another: CHRNA4, CHRNB2 [PMID 12202488].
- Found in complexes with one another: KCND2, KCNIP2 [PMID 11747815, 14681455].
- Found in complexes with one another: SCN10A, SCN1B.

Genes (36): ABCC8, ALG10B, ATP1A1, ATP1A2, ATP1A3, ATP1A4, ATP1B1, ATP1B2, ATP1B3, CACNA1A, CACNA1C, CACNA1G, CACNA1H, CACNA2D2, CACNB1, CHRNA4, CHRNB2, FXYD2, GRIN1, GRIN2A, GRIN3A, KCND2, KCNE2, KCNH2, KCNIP2, KCNQ2, KCNQ3, KCNQ4, KCNQ5, ORAI1, SCN10A, SCN1B, SCN5A, SNTA1, SNTB1, SNTB2
Small molecules (3): calcium(2+); potassium(1+); sodium(1+)